YLR287C (SGD:S000004277)
GO-CAM causal activity model. Organism: Saccharomyces cerevisiae S288C.

Annotated activities:
- YLR287C has no recorded biological process [GO_REF:0000015]
- YLR287C has no recorded molecular function [GO_REF:0000015]
Other statements:
- YLR287C (located in cytoplasm) [PMID 14562095]